Automatic matches of the figure's words to Homo sapiens gene names (unchecked): SLC7A11, KDM4A, STAT3, GSR, SLC3A2, GPX4, TF, STEAP3, POR, LPCAT3, LOX

Caption: Mechanisms regulating ferroptosis and the potential role in osteosarcoma. Three pathways initiate the process of ferroptosis: the canonical GSH-GPX4 pathway, iron metabolism pathway, and lipid metabolism pathway. The Potential mechanisms of ferroptosis in osteosarcoma are as follows: 1. Sulfasalazine, Tirapazamine, and Upregulating P53 or KDM4A could promote ferroptosis by directly inhibiting the activity of SLC7A11. Bavachin indirectly reduces SLC7A11 expression by downregulating STAT3 to upregulate P53 expression. 2. EF24 and PEITC, upregulating Mir-1287-5p and inhibiting STAT3/Nrf2 signaling pathway could inhibit GPX4 to induce ferroptosis; 3. PEITC, Artemisinin, and Ursolic acid induce ferroptosis by increasing Fe2+ within the LIP. Promoting ferroptosis reduces chemotherapy resistance.
Paper: Ferroptosis in osteosarcoma: A promising future. Xiang Liu, et al. Front Oncol. 2022;12:1031779. PMC9705963, F1
Pathway figure: Ferroptosis in osteosarcoma: A promising future
